RHEA:14093: tryptophan transaminase

Enzyme classification: EC 2.6.1.27, tryptophan transaminase
Equation: L-tryptophan + 2-oxoglutarate = indole-3-pyruvate + L-glutamate
Participants:
- L-tryptophan [L-tryptophan zwitterion]: CHEBI:57912; formula C11H12N2O2, charge 0; SMILES [NH3+][C@@H](Cc1c[nH]c2ccccc12)C(=O)[O-]
- 2-oxoglutarate [2-oxoglutarate(2−)]: CHEBI:16810; formula C5H4O5, charge -2; SMILES O=C([O-])CCC(=O)C(=O)[O-]
- indole-3-pyruvate [3-(indol-3-yl)pyruvate]: CHEBI:17640; formula C11H8NO3, charge -1; SMILES O=C([O-])C(=O)Cc1c[nH]c2ccccc12
- L-glutamate [L-glutamate(1−)]: CHEBI:29985; formula C5H8NO4, charge -1; SMILES [NH3+][C@@H](CCC(=O)[O-])C(=O)[O-]
Reaction SMILES (left to right): [NH3+][C@@H](CC1=CNC2=C1C=CC=C2)C(=O)[O-].O=C([O-])CCC(=O)C(=O)[O-]>>O=C([O-])C(=O)CC1=CNC2=C1C=CC=C2.[NH3+][C@@H](CCC(=O)[O-])C(=O)[O-]
Status: approved, chemically balanced.
Gene Ontology function: GO:0050362 L-tryptophan:2-oxoglutarate transaminase activity
Cross-references: KEGG R00684; MetaCyc TRYPTOPHAN-AMINOTRANSFERASE-RXN
Specific form of: an aromatic L-alpha-amino acid + 2-oxoglutarate = an aromatic oxo-acid + L-glutamate (RHEA:17533)

Enzymes curated in Swiss-Prot (6 proteins, 2 organisms):
- Arabidopsis thaliana (Mouse-ear cress): TAR2, Tryptophan aminotransferase-related protein 2 (Q94A02); ISS1, Aromatic aminotransferase ISS1 (Q9C969; experimental; PMID:26163189); TAR1, Tryptophan aminotransferase-related protein 1 (Q9LR29); TAA1, L-tryptophan--pyruvate aminotransferase 1 (Q9S7N2; experimental; PMID:22025724)
- Oryza sativa subsp. japonica (Rice): TAR1, Tryptophan aminotransferase-related protein 1 (Q0DKE8; curator inference); TAR2, Tryptophan aminotransferase-related protein 2 (Q5VQG8; curator inference)

Literature: PMID:22025724, PMID:8125113
